Protriptyline Predicted Metabolism Pathway new (PW176124)

Organism: Homo sapiens
Category: Metabolic

Description
Metabolites of Protriptyline are predicted with biotransformer.

Proteins
Cytochrome P450 3A4 (CYP3A4, P08684)

Compounds and other labels in the diagram
Liver; Protriptyline

References
PMID 35536252